Reactions recorded in HMDB (Homo sapiens)

(4S)-2-(3,4-dihydroxyphenyl)-4-[3,5,7-trihydroxy-2-(3-hydroxyphenyl)-3,4-dihydro-2H-1-benzopyran-8-yl]-3,4-dihydro-2H-1-benzopyran-3,5,7-triol = 6-{[2-(3,4-dihydroxyphenyl)-3,5-dihydroxy-4-[3,5,7-trihydroxy-2-(3-hydroxyphenyl)-3,4-dihydro-2H-1-benzopyran-8-yl]-3,4-dihydro-2H-1-benzopyran-7-yl]oxy}-3,4,5-trihydroxyoxane-2-carboxylic acid
(4S)-2-(3,4-dihydroxyphenyl)-4-[3,5,7-trihydroxy-2-(3-hydroxyphenyl)-3,4-dihydro-2H-1-benzopyran-8-yl]-3,4-dihydro-2H-1-benzopyran-3,5,7-triol = (3-{8-[2-(3,4-dihydroxyphenyl)-3,5,7-trihydroxy-3,4-dihydro-2H-1-benzopyran-4-yl]-3,5,7-trihydroxy-3,4-dihydro-2H-1-benzopyran-2-yl}phenyl)oxidanesulfonic acid
(4S)-2-(3,4-dihydroxyphenyl)-4-[3,5,7-trihydroxy-2-(3-hydroxyphenyl)-3,4-dihydro-2H-1-benzopyran-8-yl]-3,4-dihydro-2H-1-benzopyran-3,5,7-triol = (2-hydroxy-5-{3,5,7-trihydroxy-4-[3,5,7-trihydroxy-2-(3-hydroxyphenyl)-3,4-dihydro-2H-1-benzopyran-8-yl]-3,4-dihydro-2H-1-benzopyran-2-yl}phenyl)oxidanesulfonic acid
(4S)-2-(3,4-dihydroxyphenyl)-4-[3,5,7-trihydroxy-2-(3-hydroxyphenyl)-3,4-dihydro-2H-1-benzopyran-8-yl]-3,4-dihydro-2H-1-benzopyran-3,5,7-triol = [2-(3,4-dihydroxyphenyl)-5,7-dihydroxy-4-[3,5,7-trihydroxy-2-(3-hydroxyphenyl)-3,4-dihydro-2H-1-benzopyran-8-yl]-3,4-dihydro-2H-1-benzopyran-3-yl]oxidanesulfonic acid
(4S)-2-(3,4-dihydroxyphenyl)-4-[3,5,7-trihydroxy-2-(3-hydroxyphenyl)-3,4-dihydro-2H-1-benzopyran-8-yl]-3,4-dihydro-2H-1-benzopyran-3,5,7-triol = 2-(4-hydroxy-3-methoxyphenyl)-4-[3,5,7-trihydroxy-2-(3-hydroxyphenyl)-3,4-dihydro-2H-1-benzopyran-8-yl]-3,4-dihydro-2H-1-benzopyran-3,5,7-triol
(4S)-4-[2-(3,4-dihydroxyphenyl)-3,5,7-trihydroxy-3,4-dihydro-2H-1-benzopyran-8-yl]-2-(3-hydroxyphenyl)-3,4-dihydro-2H-1-benzopyran-3,5,7-triol = 3,4,5-trihydroxy-6-(2-hydroxy-5-{3,5,7-trihydroxy-8-[3,5,7-trihydroxy-2-(3-hydroxyphenyl)-3,4-dihydro-2H-1-benzopyran-4-yl]-3,4-dihydro-2H-1-benzopyran-2-yl}phenoxy)oxane-2-carboxylic acid
(4S)-4-[2-(3,4-dihydroxyphenyl)-3,5,7-trihydroxy-3,4-dihydro-2H-1-benzopyran-8-yl]-2-(3-hydroxyphenyl)-3,4-dihydro-2H-1-benzopyran-3,5,7-triol = 6-{[2-(3,4-dihydroxyphenyl)-3,5-dihydroxy-8-[3,5,7-trihydroxy-2-(3-hydroxyphenyl)-3,4-dihydro-2H-1-benzopyran-4-yl]-3,4-dihydro-2H-1-benzopyran-7-yl]oxy}-3,4,5-trihydroxyoxane-2-carboxylic acid
(4S)-4-[2-(3,4-dihydroxyphenyl)-3,5,7-trihydroxy-3,4-dihydro-2H-1-benzopyran-8-yl]-2-(3-hydroxyphenyl)-3,4-dihydro-2H-1-benzopyran-3,5,7-triol = 6-(3-{4-[2-(3,4-dihydroxyphenyl)-3,5,7-trihydroxy-3,4-dihydro-2H-1-benzopyran-8-yl]-3,5,7-trihydroxy-3,4-dihydro-2H-1-benzopyran-2-yl}phenoxy)-3,4,5-trihydroxyoxane-2-carboxylic acid
(4S)-4-[2-(3,4-dihydroxyphenyl)-3,5,7-trihydroxy-3,4-dihydro-2H-1-benzopyran-8-yl]-2-(3-hydroxyphenyl)-3,4-dihydro-2H-1-benzopyran-3,5,7-triol = 6-({4-[2-(3,4-dihydroxyphenyl)-3,5,7-trihydroxy-3,4-dihydro-2H-1-benzopyran-8-yl]-3,7-dihydroxy-2-(3-hydroxyphenyl)-3,4-dihydro-2H-1-benzopyran-5-yl}oxy)-3,4,5-trihydroxyoxane-2-carboxylic acid
(4S)-4-[2-(3,4-dihydroxyphenyl)-3,5,7-trihydroxy-3,4-dihydro-2H-1-benzopyran-8-yl]-2-(3-hydroxyphenyl)-3,4-dihydro-2H-1-benzopyran-3,5,7-triol = 6-({4-[2-(3,4-dihydroxyphenyl)-3,5,7-trihydroxy-3,4-dihydro-2H-1-benzopyran-8-yl]-3,5-dihydroxy-2-(3-hydroxyphenyl)-3,4-dihydro-2H-1-benzopyran-7-yl}oxy)-3,4,5-trihydroxyoxane-2-carboxylic acid
(4S)-4-[2-(3,4-dihydroxyphenyl)-3,5,7-trihydroxy-3,4-dihydro-2H-1-benzopyran-8-yl]-2-(3-hydroxyphenyl)-3,4-dihydro-2H-1-benzopyran-3,5,7-triol = (2-hydroxy-5-{3,5,7-trihydroxy-8-[3,5,7-trihydroxy-2-(3-hydroxyphenyl)-3,4-dihydro-2H-1-benzopyran-4-yl]-3,4-dihydro-2H-1-benzopyran-2-yl}phenyl)oxidanesulfonic acid
(4S)-4-[2-(3,4-dihydroxyphenyl)-3,5,7-trihydroxy-3,4-dihydro-2H-1-benzopyran-8-yl]-2-(3-hydroxyphenyl)-3,4-dihydro-2H-1-benzopyran-3,5,7-triol = (3-{4-[2-(3,4-dihydroxyphenyl)-3,5,7-trihydroxy-3,4-dihydro-2H-1-benzopyran-8-yl]-3,5,7-trihydroxy-3,4-dihydro-2H-1-benzopyran-2-yl}phenyl)oxidanesulfonic acid
(4S)-4-[2-(3,4-dihydroxyphenyl)-3,5,7-trihydroxy-3,4-dihydro-2H-1-benzopyran-8-yl]-2-(3-hydroxyphenyl)-3,4-dihydro-2H-1-benzopyran-3,5,7-triol = {4-[2-(3,4-dihydroxyphenyl)-3,5,7-trihydroxy-3,4-dihydro-2H-1-benzopyran-8-yl]-5,7-dihydroxy-2-(3-hydroxyphenyl)-3,4-dihydro-2H-1-benzopyran-3-yl}oxidanesulfonic acid
(4S)-4-[2-(3,4-dihydroxyphenyl)-3,5,7-trihydroxy-3,4-dihydro-2H-1-benzopyran-8-yl]-2-(3-hydroxyphenyl)-3,4-dihydro-2H-1-benzopyran-3,5,7-triol = 2-(3-hydroxyphenyl)-4-[3,5,7-trihydroxy-2-(4-hydroxy-3-methoxyphenyl)-3,4-dihydro-2H-1-benzopyran-8-yl]-3,4-dihydro-2H-1-benzopyran-3,5,7-triol
8-[3-(3,4-dihydroxyphenyl)-2-hydroxy-1-(2,4,6-trihydroxyphenyl)propyl]-2-(3-hydroxyphenyl)-3,4-dihydro-2H-1-benzopyran-3,5,7-triol = 6-(3-{8-[3-(3,4-dihydroxyphenyl)-2-hydroxy-1-(2,4,6-trihydroxyphenyl)propyl]-3,5,7-trihydroxy-3,4-dihydro-2H-1-benzopyran-2-yl}phenoxy)-3,4,5-trihydroxyoxane-2-carboxylic acid
8-[3-(3,4-dihydroxyphenyl)-2-hydroxy-1-(2,4,6-trihydroxyphenyl)propyl]-2-(3-hydroxyphenyl)-3,4-dihydro-2H-1-benzopyran-3,5,7-triol = 6-({8-[3-(3,4-dihydroxyphenyl)-2-hydroxy-1-(2,4,6-trihydroxyphenyl)propyl]-3,5-dihydroxy-2-(3-hydroxyphenyl)-3,4-dihydro-2H-1-benzopyran-7-yl}oxy)-3,4,5-trihydroxyoxane-2-carboxylic acid
8-[3-(3,4-dihydroxyphenyl)-2-hydroxy-1-(2,4,6-trihydroxyphenyl)propyl]-2-(3-hydroxyphenyl)-3,4-dihydro-2H-1-benzopyran-3,5,7-triol = 3,4,5-trihydroxy-6-(2-hydroxy-4-{2-hydroxy-3-[3,5,7-trihydroxy-2-(3-hydroxyphenyl)-3,4-dihydro-2H-1-benzopyran-8-yl]-3-(2,4,6-trihydroxyphenyl)propyl}phenoxy)oxane-2-carboxylic acid
8-[3-(3,4-dihydroxyphenyl)-2-hydroxy-1-(2,4,6-trihydroxyphenyl)propyl]-2-(3-hydroxyphenyl)-3,4-dihydro-2H-1-benzopyran-3,5,7-triol = 3,4,5-trihydroxy-6-(2-hydroxy-5-{2-hydroxy-3-[3,5,7-trihydroxy-2-(3-hydroxyphenyl)-3,4-dihydro-2H-1-benzopyran-8-yl]-3-(2,4,6-trihydroxyphenyl)propyl}phenoxy)oxane-2-carboxylic acid
8-[3-(3,4-dihydroxyphenyl)-2-hydroxy-1-(2,4,6-trihydroxyphenyl)propyl]-2-(3-hydroxyphenyl)-3,4-dihydro-2H-1-benzopyran-3,5,7-triol = 6-{2-[3-(3,4-dihydroxyphenyl)-2-hydroxy-1-[3,5,7-trihydroxy-2-(3-hydroxyphenyl)-3,4-dihydro-2H-1-benzopyran-8-yl]propyl]-3,5-dihydroxyphenoxy}-3,4,5-trihydroxyoxane-2-carboxylic acid
8-[3-(3,4-dihydroxyphenyl)-2-hydroxy-1-(2,4,6-trihydroxyphenyl)propyl]-2-(3-hydroxyphenyl)-3,4-dihydro-2H-1-benzopyran-3,5,7-triol = 6-{4-[3-(3,4-dihydroxyphenyl)-2-hydroxy-1-[3,5,7-trihydroxy-2-(3-hydroxyphenyl)-3,4-dihydro-2H-1-benzopyran-8-yl]propyl]-3,5-dihydroxyphenoxy}-3,4,5-trihydroxyoxane-2-carboxylic acid
8-[3-(3,4-dihydroxyphenyl)-2-hydroxy-1-(2,4,6-trihydroxyphenyl)propyl]-2-(3-hydroxyphenyl)-3,4-dihydro-2H-1-benzopyran-3,5,7-triol = (3-{8-[3-(3,4-dihydroxyphenyl)-2-hydroxy-1-(2,4,6-trihydroxyphenyl)propyl]-3,5,7-trihydroxy-3,4-dihydro-2H-1-benzopyran-2-yl}phenyl)oxidanesulfonic acid
8-[3-(3,4-dihydroxyphenyl)-2-hydroxy-1-(2,4,6-trihydroxyphenyl)propyl]-2-(3-hydroxyphenyl)-3,4-dihydro-2H-1-benzopyran-3,5,7-triol = (2-hydroxy-5-{2-hydroxy-3-[3,5,7-trihydroxy-2-(3-hydroxyphenyl)-3,4-dihydro-2H-1-benzopyran-8-yl]-3-(2,4,6-trihydroxyphenyl)propyl}phenyl)oxidanesulfonic acid
8-[3-(3,4-dihydroxyphenyl)-2-hydroxy-1-(2,4,6-trihydroxyphenyl)propyl]-2-(3-hydroxyphenyl)-3,4-dihydro-2H-1-benzopyran-3,5,7-triol = {[3-(3,4-dihydroxyphenyl)-1-[3,5,7-trihydroxy-2-(3-hydroxyphenyl)-3,4-dihydro-2H-1-benzopyran-8-yl]-1-(2,4,6-trihydroxyphenyl)propan-2-yl]oxy}sulfonic acid
8-[3-(3,4-dihydroxyphenyl)-2-hydroxy-1-(2,4,6-trihydroxyphenyl)propyl]-2-(3-hydroxyphenyl)-3,4-dihydro-2H-1-benzopyran-3,5,7-triol = 8-[2-hydroxy-3-(4-hydroxy-3-methoxyphenyl)-1-(2,4,6-trihydroxyphenyl)propyl]-2-(3-hydroxyphenyl)-3,4-dihydro-2H-1-benzopyran-3,5,7-triol
2-(3,4-dihydroxyphenyl)-8-[2-hydroxy-3-(3-hydroxyphenyl)-1-(2,4,6-trihydroxyphenyl)propyl]-3,4-dihydro-2H-1-benzopyran-3,5,7-triol = 3,4,5-trihydroxy-6-(2-hydroxy-5-{3,5,7-trihydroxy-8-[2-hydroxy-3-(3-hydroxyphenyl)-1-(2,4,6-trihydroxyphenyl)propyl]-3,4-dihydro-2H-1-benzopyran-2-yl}phenoxy)oxane-2-carboxylic acid
2-(3,4-dihydroxyphenyl)-8-[2-hydroxy-3-(3-hydroxyphenyl)-1-(2,4,6-trihydroxyphenyl)propyl]-3,4-dihydro-2H-1-benzopyran-3,5,7-triol = 6-{[2-(3,4-dihydroxyphenyl)-3,5-dihydroxy-8-[2-hydroxy-3-(3-hydroxyphenyl)-1-(2,4,6-trihydroxyphenyl)propyl]-3,4-dihydro-2H-1-benzopyran-7-yl]oxy}-3,4,5-trihydroxyoxane-2-carboxylic acid
2-(3,4-dihydroxyphenyl)-8-[2-hydroxy-3-(3-hydroxyphenyl)-1-(2,4,6-trihydroxyphenyl)propyl]-3,4-dihydro-2H-1-benzopyran-3,5,7-triol = 6-(3-{3-[2-(3,4-dihydroxyphenyl)-3,5,7-trihydroxy-3,4-dihydro-2H-1-benzopyran-8-yl]-2-hydroxy-3-(2,4,6-trihydroxyphenyl)propyl}phenoxy)-3,4,5-trihydroxyoxane-2-carboxylic acid
2-(3,4-dihydroxyphenyl)-8-[2-hydroxy-3-(3-hydroxyphenyl)-1-(2,4,6-trihydroxyphenyl)propyl]-3,4-dihydro-2H-1-benzopyran-3,5,7-triol = 6-(2-{1-[2-(3,4-dihydroxyphenyl)-3,5,7-trihydroxy-3,4-dihydro-2H-1-benzopyran-8-yl]-2-hydroxy-3-(3-hydroxyphenyl)propyl}-3,5-dihydroxyphenoxy)-3,4,5-trihydroxyoxane-2-carboxylic acid
2-(3,4-dihydroxyphenyl)-8-[2-hydroxy-3-(3-hydroxyphenyl)-1-(2,4,6-trihydroxyphenyl)propyl]-3,4-dihydro-2H-1-benzopyran-3,5,7-triol = 6-(4-{1-[2-(3,4-dihydroxyphenyl)-3,5,7-trihydroxy-3,4-dihydro-2H-1-benzopyran-8-yl]-2-hydroxy-3-(3-hydroxyphenyl)propyl}-3,5-dihydroxyphenoxy)-3,4,5-trihydroxyoxane-2-carboxylic acid
2-(3,4-dihydroxyphenyl)-8-[2-hydroxy-3-(3-hydroxyphenyl)-1-(2,4,6-trihydroxyphenyl)propyl]-3,4-dihydro-2H-1-benzopyran-3,5,7-triol = (2-hydroxy-5-{3,5,7-trihydroxy-8-[2-hydroxy-3-(3-hydroxyphenyl)-1-(2,4,6-trihydroxyphenyl)propyl]-3,4-dihydro-2H-1-benzopyran-2-yl}phenyl)oxidanesulfonic acid
2-(3,4-dihydroxyphenyl)-8-[2-hydroxy-3-(3-hydroxyphenyl)-1-(2,4,6-trihydroxyphenyl)propyl]-3,4-dihydro-2H-1-benzopyran-3,5,7-triol = (3-{3-[2-(3,4-dihydroxyphenyl)-3,5,7-trihydroxy-3,4-dihydro-2H-1-benzopyran-8-yl]-2-hydroxy-3-(2,4,6-trihydroxyphenyl)propyl}phenyl)oxidanesulfonic acid
2-(3,4-dihydroxyphenyl)-8-[2-hydroxy-3-(3-hydroxyphenyl)-1-(2,4,6-trihydroxyphenyl)propyl]-3,4-dihydro-2H-1-benzopyran-3,5,7-triol = ({1-[2-(3,4-dihydroxyphenyl)-3,5,7-trihydroxy-3,4-dihydro-2H-1-benzopyran-8-yl]-3-(3-hydroxyphenyl)-1-(2,4,6-trihydroxyphenyl)propan-2-yl}oxy)sulfonic acid
2-(3,4-dihydroxyphenyl)-8-[2-hydroxy-3-(3-hydroxyphenyl)-1-(2,4,6-trihydroxyphenyl)propyl]-3,4-dihydro-2H-1-benzopyran-3,5,7-triol = 8-[2-hydroxy-3-(3-hydroxyphenyl)-1-(2,4,6-trihydroxyphenyl)propyl]-2-(4-hydroxy-3-methoxyphenyl)-3,4-dihydro-2H-1-benzopyran-3,5,7-triol
2-(3-hydroxyphenyl)-4-[3,5,7-trihydroxy-2-(3-hydroxyphenyl)-3,4-dihydro-2H-1-benzopyran-8-yl]-3,4-dihydro-2H-1-benzopyran-3,5,7-triol = 3,4,5-trihydroxy-6-(3-{3,5,7-trihydroxy-8-[3,5,7-trihydroxy-2-(3-hydroxyphenyl)-3,4-dihydro-2H-1-benzopyran-4-yl]-3,4-dihydro-2H-1-benzopyran-2-yl}phenoxy)oxane-2-carboxylic acid
2-(3-hydroxyphenyl)-4-[3,5,7-trihydroxy-2-(3-hydroxyphenyl)-3,4-dihydro-2H-1-benzopyran-8-yl]-3,4-dihydro-2H-1-benzopyran-3,5,7-triol = 6-{[3,5-dihydroxy-2-(3-hydroxyphenyl)-8-[3,5,7-trihydroxy-2-(3-hydroxyphenyl)-3,4-dihydro-2H-1-benzopyran-4-yl]-3,4-dihydro-2H-1-benzopyran-7-yl]oxy}-3,4,5-trihydroxyoxane-2-carboxylic acid
2-(3-hydroxyphenyl)-4-[3,5,7-trihydroxy-2-(3-hydroxyphenyl)-3,4-dihydro-2H-1-benzopyran-8-yl]-3,4-dihydro-2H-1-benzopyran-3,5,7-triol = 3,4,5-trihydroxy-6-(3-{3,5,7-trihydroxy-4-[3,5,7-trihydroxy-2-(3-hydroxyphenyl)-3,4-dihydro-2H-1-benzopyran-8-yl]-3,4-dihydro-2H-1-benzopyran-2-yl}phenoxy)oxane-2-carboxylic acid
2-(3-hydroxyphenyl)-4-[3,5,7-trihydroxy-2-(3-hydroxyphenyl)-3,4-dihydro-2H-1-benzopyran-8-yl]-3,4-dihydro-2H-1-benzopyran-3,5,7-triol = 6-{[3,7-dihydroxy-2-(3-hydroxyphenyl)-4-[3,5,7-trihydroxy-2-(3-hydroxyphenyl)-3,4-dihydro-2H-1-benzopyran-8-yl]-3,4-dihydro-2H-1-benzopyran-5-yl]oxy}-3,4,5-trihydroxyoxane-2-carboxylic acid
2-(3-hydroxyphenyl)-4-[3,5,7-trihydroxy-2-(3-hydroxyphenyl)-3,4-dihydro-2H-1-benzopyran-8-yl]-3,4-dihydro-2H-1-benzopyran-3,5,7-triol = 6-{[3,5-dihydroxy-2-(3-hydroxyphenyl)-4-[3,5,7-trihydroxy-2-(3-hydroxyphenyl)-3,4-dihydro-2H-1-benzopyran-8-yl]-3,4-dihydro-2H-1-benzopyran-7-yl]oxy}-3,4,5-trihydroxyoxane-2-carboxylic acid
2-(3-hydroxyphenyl)-4-[3,5,7-trihydroxy-2-(3-hydroxyphenyl)-3,4-dihydro-2H-1-benzopyran-8-yl]-3,4-dihydro-2H-1-benzopyran-3,5,7-triol = (3-{3,5,7-trihydroxy-8-[3,5,7-trihydroxy-2-(3-hydroxyphenyl)-3,4-dihydro-2H-1-benzopyran-4-yl]-3,4-dihydro-2H-1-benzopyran-2-yl}phenyl)oxidanesulfonic acid
2-(3-hydroxyphenyl)-4-[3,5,7-trihydroxy-2-(3-hydroxyphenyl)-3,4-dihydro-2H-1-benzopyran-8-yl]-3,4-dihydro-2H-1-benzopyran-3,5,7-triol = (3-{3,5,7-trihydroxy-4-[3,5,7-trihydroxy-2-(3-hydroxyphenyl)-3,4-dihydro-2H-1-benzopyran-8-yl]-3,4-dihydro-2H-1-benzopyran-2-yl}phenyl)oxidanesulfonic acid
2-(3-hydroxyphenyl)-4-[3,5,7-trihydroxy-2-(3-hydroxyphenyl)-3,4-dihydro-2H-1-benzopyran-8-yl]-3,4-dihydro-2H-1-benzopyran-3,5,7-triol = [5,7-dihydroxy-2-(3-hydroxyphenyl)-4-[3,5,7-trihydroxy-2-(3-hydroxyphenyl)-3,4-dihydro-2H-1-benzopyran-8-yl]-3,4-dihydro-2H-1-benzopyran-3-yl]oxidanesulfonic acid
8-[2-hydroxy-3-(3-hydroxyphenyl)-1-(2,4,6-trihydroxyphenyl)propyl]-2-(3-hydroxyphenyl)-3,4-dihydro-2H-1-benzopyran-3,5,7-triol = 3,4,5-trihydroxy-6-(3-{3,5,7-trihydroxy-8-[2-hydroxy-3-(3-hydroxyphenyl)-1-(2,4,6-trihydroxyphenyl)propyl]-3,4-dihydro-2H-1-benzopyran-2-yl}phenoxy)oxane-2-carboxylic acid
8-[2-hydroxy-3-(3-hydroxyphenyl)-1-(2,4,6-trihydroxyphenyl)propyl]-2-(3-hydroxyphenyl)-3,4-dihydro-2H-1-benzopyran-3,5,7-triol = 6-({3,5-dihydroxy-8-[2-hydroxy-3-(3-hydroxyphenyl)-1-(2,4,6-trihydroxyphenyl)propyl]-2-(3-hydroxyphenyl)-3,4-dihydro-2H-1-benzopyran-7-yl}oxy)-3,4,5-trihydroxyoxane-2-carboxylic acid
8-[2-hydroxy-3-(3-hydroxyphenyl)-1-(2,4,6-trihydroxyphenyl)propyl]-2-(3-hydroxyphenyl)-3,4-dihydro-2H-1-benzopyran-3,5,7-triol = 3,4,5-trihydroxy-6-(3-{2-hydroxy-3-[3,5,7-trihydroxy-2-(3-hydroxyphenyl)-3,4-dihydro-2H-1-benzopyran-8-yl]-3-(2,4,6-trihydroxyphenyl)propyl}phenoxy)oxane-2-carboxylic acid
8-[2-hydroxy-3-(3-hydroxyphenyl)-1-(2,4,6-trihydroxyphenyl)propyl]-2-(3-hydroxyphenyl)-3,4-dihydro-2H-1-benzopyran-3,5,7-triol = 6-{3,5-dihydroxy-2-[2-hydroxy-3-(3-hydroxyphenyl)-1-[3,5,7-trihydroxy-2-(3-hydroxyphenyl)-3,4-dihydro-2H-1-benzopyran-8-yl]propyl]phenoxy}-3,4,5-trihydroxyoxane-2-carboxylic acid
8-[2-hydroxy-3-(3-hydroxyphenyl)-1-(2,4,6-trihydroxyphenyl)propyl]-2-(3-hydroxyphenyl)-3,4-dihydro-2H-1-benzopyran-3,5,7-triol = 6-{3,5-dihydroxy-4-[2-hydroxy-3-(3-hydroxyphenyl)-1-[3,5,7-trihydroxy-2-(3-hydroxyphenyl)-3,4-dihydro-2H-1-benzopyran-8-yl]propyl]phenoxy}-3,4,5-trihydroxyoxane-2-carboxylic acid
8-[2-hydroxy-3-(3-hydroxyphenyl)-1-(2,4,6-trihydroxyphenyl)propyl]-2-(3-hydroxyphenyl)-3,4-dihydro-2H-1-benzopyran-3,5,7-triol = (3-{3,5,7-trihydroxy-8-[2-hydroxy-3-(3-hydroxyphenyl)-1-(2,4,6-trihydroxyphenyl)propyl]-3,4-dihydro-2H-1-benzopyran-2-yl}phenyl)oxidanesulfonic acid
8-[2-hydroxy-3-(3-hydroxyphenyl)-1-(2,4,6-trihydroxyphenyl)propyl]-2-(3-hydroxyphenyl)-3,4-dihydro-2H-1-benzopyran-3,5,7-triol = (3-{2-hydroxy-3-[3,5,7-trihydroxy-2-(3-hydroxyphenyl)-3,4-dihydro-2H-1-benzopyran-8-yl]-3-(2,4,6-trihydroxyphenyl)propyl}phenyl)oxidanesulfonic acid
8-[2-hydroxy-3-(3-hydroxyphenyl)-1-(2,4,6-trihydroxyphenyl)propyl]-2-(3-hydroxyphenyl)-3,4-dihydro-2H-1-benzopyran-3,5,7-triol = {[3-(3-hydroxyphenyl)-1-[3,5,7-trihydroxy-2-(3-hydroxyphenyl)-3,4-dihydro-2H-1-benzopyran-8-yl]-1-(2,4,6-trihydroxyphenyl)propan-2-yl]oxy}sulfonic acid
{2-[4-(3-ethyl-2,3-diphenyloxiran-2-yl)phenoxy]ethyl}(methyl)amine = 2-amino-4-({1-[(carboxymethyl)-C-hydroxycarbonimidoyl]-2-[(1-hydroxy-1-{4-[2-(methylamino)ethoxy]phenyl}-1,2-diphenylbutan-2-yl)sulfanyl]ethyl}-C-hydroxycarbonimidoyl)butanoic acid
{2-[4-(3-ethyl-2,3-diphenyloxiran-2-yl)phenoxy]ethyl}(methyl)amine = 2-amino-4-({1-[(carboxymethyl)-C-hydroxycarbonimidoyl]-2-[(2-hydroxy-1-{4-[2-(methylamino)ethoxy]phenyl}-1,2-diphenylbutyl)sulfanyl]ethyl}-C-hydroxycarbonimidoyl)butanoic acid
3-(2-{4-[2-(dimethylamino)ethoxy]phenyl}-3-ethyl-3-phenyloxiran-2-yl)phenol = 2-amino-4-({1-[(carboxymethyl)-C-hydroxycarbonimidoyl]-2-[(1-{4-[2-(dimethylamino)ethoxy]phenyl}-1-hydroxy-1-(3-hydroxyphenyl)-2-phenylbutan-2-yl)sulfanyl]ethyl}-C-hydroxycarbonimidoyl)butanoic acid
3-(2-{4-[2-(dimethylamino)ethoxy]phenyl}-3-ethyl-3-phenyloxiran-2-yl)phenol = 2-amino-4-({1-[(carboxymethyl)-C-hydroxycarbonimidoyl]-2-[(1-{4-[2-(dimethylamino)ethoxy]phenyl}-2-hydroxy-1-(3-hydroxyphenyl)-2-phenylbutyl)sulfanyl]ethyl}-C-hydroxycarbonimidoyl)butanoic acid
2,2,2-trifluoro-N-(3-hydroxy-2-methyl-6-{[(3S)-3,5,12-trihydroxy-3-(2-hydroxyacetyl)-10-methoxy-6,11-dioxo-1,2,3,4,6,11-hexahydrotetracen-1-yl]oxy}oxan-4-yl)ethanimidic acid = 6-{[(2R)-2,12-dihydroxy-4-({5-hydroxy-6-methyl-4-[(2,2,2-trifluoro-1-hydroxyethylidene)amino]oxan-2-yl}oxy)-2-(2-hydroxyacetyl)-7-methoxy-6,11-dioxo-1,2,3,4,6,11-hexahydrotetracen-5-yl]oxy}-3,4,5-trihydroxyoxane-2-carboxylic acid
2,2,2-trifluoro-N-(3-hydroxy-2-methyl-6-{[(3S)-3,5,12-trihydroxy-3-(2-hydroxyacetyl)-10-methoxy-6,11-dioxo-1,2,3,4,6,11-hexahydrotetracen-1-yl]oxy}oxan-4-yl)ethanimidic acid = 6-{[(3S)-3,12-dihydroxy-1-({5-hydroxy-6-methyl-4-[(2,2,2-trifluoro-1-hydroxyethylidene)amino]oxan-2-yl}oxy)-3-(2-hydroxyacetyl)-10-methoxy-6,11-dioxo-1,2,3,4,6,11-hexahydrotetracen-5-yl]oxy}-3,4,5-trihydroxyoxane-2-carboxylic acid
2,2,2-trifluoro-N-(3-hydroxy-2-methyl-6-{[(3S)-3,5,12-trihydroxy-3-(2-hydroxyacetyl)-10-methoxy-6,11-dioxo-1,2,3,4,6,11-hexahydrotetracen-1-yl]oxy}oxan-4-yl)ethanimidic acid = 2,2,2-trifluoro-N-(3-hydroxy-2-methyl-6-{[(3S)-3,5,12-trihydroxy-10-methoxy-6,11-dioxo-3-[2-(sulfooxy)acetyl]-1,2,3,4,6,11-hexahydrotetracen-1-yl]oxy}oxan-4-yl)ethanimidic acid
2,2,2-trifluoro-N-(3-hydroxy-2-methyl-6-{[(3S)-3,5,12-trihydroxy-3-(2-hydroxyacetyl)-10-methoxy-6,11-dioxo-1,2,3,4,6,11-hexahydrotetracen-1-yl]oxy}oxan-4-yl)ethanimidic acid = 2,2,2-trifluoro-N-[2-methyl-3-(sulfooxy)-6-{[(3S)-3,5,12-trihydroxy-3-(2-hydroxyacetyl)-10-methoxy-6,11-dioxo-1,2,3,4,6,11-hexahydrotetracen-1-yl]oxy}oxan-4-yl]ethanimidic acid
2,2,2-trifluoro-N-[3-hydroxy-2-(hydroxymethyl)-6-{[(3S)-3,5,12-trihydroxy-10-methoxy-6,11-dioxo-3-[2-(pentanoyloxy)acetyl]-1,2,3,4,6,11-hexahydrotetracen-1-yl]oxy}oxan-4-yl]ethanimidic acid = 6-{[(2R)-2,12-dihydroxy-4-{[5-hydroxy-6-(hydroxymethyl)-4-[(2,2,2-trifluoro-1-hydroxyethylidene)amino]oxan-2-yl]oxy}-7-methoxy-6,11-dioxo-2-[2-(pentanoyloxy)acetyl]-1,2,3,4,6,11-hexahydrotetracen-5-yl]oxy}-3,4,5-trihydroxyoxane-2-carboxylic acid
2,2,2-trifluoro-N-[3-hydroxy-2-(hydroxymethyl)-6-{[(3S)-3,5,12-trihydroxy-10-methoxy-6,11-dioxo-3-[2-(pentanoyloxy)acetyl]-1,2,3,4,6,11-hexahydrotetracen-1-yl]oxy}oxan-4-yl]ethanimidic acid = 6-{[(3S)-3,12-dihydroxy-1-{[5-hydroxy-6-(hydroxymethyl)-4-[(2,2,2-trifluoro-1-hydroxyethylidene)amino]oxan-2-yl]oxy}-10-methoxy-6,11-dioxo-3-[2-(pentanoyloxy)acetyl]-1,2,3,4,6,11-hexahydrotetracen-5-yl]oxy}-3,4,5-trihydroxyoxane-2-carboxylic acid
2,2,2-trifluoro-N-[3-hydroxy-2-(hydroxymethyl)-6-{[(3S)-3,5,12-trihydroxy-10-methoxy-6,11-dioxo-3-[2-(pentanoyloxy)acetyl]-1,2,3,4,6,11-hexahydrotetracen-1-yl]oxy}oxan-4-yl]ethanimidic acid = 2,2,2-trifluoro-N-{3-hydroxy-2-[(sulfooxy)methyl]-6-{[(3S)-3,5,12-trihydroxy-10-methoxy-6,11-dioxo-3-[2-(pentanoyloxy)acetyl]-1,2,3,4,6,11-hexahydrotetracen-1-yl]oxy}oxan-4-yl}ethanimidic acid